4-methylcatechol degradation (ortho cleavage)

Organisms with evidence: Pseudomonas reinekei, Cupriavidus pinatubonensis JMP134
Source: MetaCyc
The source copy stores no step order; order and directions below are inferred from shared metabolites.

Identifier: PWY-6185
Pathway class: Aromatic Compound Degradation
Expected taxonomic range: Fungi; Bacteria
Key reactions: 4-methylcatechol 1,2-dioxygenase

Reaction steps:
1. 4-methylcatechol + oxygen => 3-methyl-cis,cis-muconate + 2 H+ (RXN-10080)
   enzyme: 4-methylcatechol 1,2-dioxygenase [Pseudomonas reinekei], encoded by salD (Q0VH42)
2. 3-methyl-cis,cis-muconate + H+ <=> 4-methylmuconolactone (EC 5.5.1.7; RXN-10081)
   enzyme: 3-methylmuconate cycloisomerase [Pseudomonas reinekei], encoded by salC (Q4KPK2)
3. 4-methylmuconolactone => 3-methylmuconolactone (EC 5.4.99.14; 5.4.99.14-RXN)
   enzyme: 4-methylmuconolactone methylisomerase [Ralstonia eutropha], encoded by mmlI (Reut_A1503)
4. 3-methylmuconolactone => 4-methyl-3-oxoadipate-enol-lactone (EC 5.3.3.4; RXN-10082)
   enzyme: methylmuconolactone isomerase, gene not recorded (protein methylmuconolactone isomerase monomer)
   enzyme: methylmuconolactone isomerase [Ralstonia eutropha], encoded by mmlJ (O51800)
5. 4-methyl-3-oxoadipate-enol-lactone + H2O => 4-methyl-3-oxoadipate + H+ (EC 3.1.1.24; RXN-10083)
   no enzyme is linked to this step in the database
6. succinyl-CoA + 4-methyl-3-oxoadipate => succinate + 4-methyl-3-oxoadipyl-CoA (EC 2.8.3.6; RXN-10085)
   no enzyme is linked to this step in the database
7. 4-methyl-3-oxoadipyl-CoA + coenzyme A => (2S)-methylsuccinyl-CoA + acetyl-CoA (EC 2.3.1.174; RXN-10086)
   no enzyme is linked to this step in the database

Genes (4): salD, salC, mmlI, mmlJ
